GSL biosynthesis pathway (adapted from ) is initiated by a complex and interacting network of abiotic and biotic factors
The Eruca sativa Genome and Transcriptome: A Targeted Analysis of Sulfur Metabolism and Glucosinolate Biosynthesis Pre and Postharvest. Luke Bell, et al. Front Plant Sci. 2020;11:525102. PMC7652772, F11

The GSL biosynthesis pathway (adapted from ) is initiated by a complex and interacting network of abiotic and biotic factors. Aliphatic synthesis pathway shown in teal, and the indolic pathway shown in pink, is regulated by R2R3-MYB transcription factors. Known interactions between MYBs and specific genes within each respective pathway are highlighted as follows: ○ MYB28; ★ = MYB29; ☉ = MYB76; ■ = MYB34; ◆ = MYB51; = MYB122. Genes with identified orthologs in the E. sativa genome annotation are written in black; those with no identified homologous sequence are written in gray. SLIM1, sulfur limitation 1; IQD1, protein IQ domain 1; BCAT, methionine aminotransferase; MAM, methylthioalkylmalate synthase; CYP, cytochrome P450; GST, glutathione-S-transferase; SUR1, C-S lyase 1; UGT, UDP-glycosyltransferase; FMOGS–OX, flavin-containing monooxygenase; ASA1, anthranilate synthase alpha subunit 1; TSB1, tryptophan synthase beta chain 1; IAA, indole-3-acetic acid; NIT, nitrilase; ESM1, epithiospecifier modifier protein 1; NSP, nitrile specifier protein.

Candidate Homo sapiens genes, from OCR of the figure and alias matching: NIT2, ESM1
